Reaction: PMF [side 1] + IMP [side 1] = PMF [side 2] + IMP [side 2]
Mass and charge balanced. Transport between compartments.
Compounds:
- PMF (MNXM01; mnx:PMF), H, charge 1, SMILES [H+]
- IMP (MNXM1101868; chebi:58053), C10H11N4O8P, charge -2, SMILES O=C1NC=NC2=C1N=CN2[C@@H]1O[C@H](COP(=O)([O-])[O-])[C@@H](O)[C@H]1O

The same reaction in each source database:
- ModelSEED: H+ [outside] + IMP [outside] = H+ [inside] + IMP [inside]

Names: TRANS-RXNBWI-115572.ce.maizeexp.IMP_IMP

Source identifiers: ModelSEED rxn29869
MetaNetX MNXR179054
